EC 2.1.1.100: protein-S-isoprenylcysteine O-methyltransferase (BRENDA) (part 2 of 5)
Reaction: S-adenosyl-L-methionine + protein C-terminal S-farnesyl-L-cysteine = S-adenosyl-L-homocysteine + protein C-terminal S-farnesyl-L-cysteine methyl ester

Lu, Q.; Harrington, E.O.; Hai, C.M.; Newton, J.; Garber, M.; Hirase, T.; Rounds, S. Isoprenylcysteine carboxyl methyltransferase modulates endothelial monolayer permeability: involvement of RhoA carboxyl methylation (2004), Circ. Res., 94, 306-315.
Organisms: Bos taurus
Natural substrates and products: S-adenosyl-L-methionine + (RhoAA) C-terminal S-farnesyl-L-cysteine -> S-adenosyl-L-homocysteine + (RhoA) C-terminal S-farnesyl-L-cysteine methyl ester (the enzyme modulates endothelial monolayer per meability by altering RhoA carboxyl methylation and activation, thus changing the organization of intercellular junctions. Carboxy methylation of RhoA may modulate endothelial barrier function)
Substrates and products: S-adenosyl-L-methionine + (RhoAA) C-terminal S-farnesyl-L-cysteine -> S-adenosyl-L-homocysteine + (RhoA) C-terminal S-farnesyl-L-cysteine methyl ester
Inhibitors (-): adenosine (plus homocysteine); N-acetyl-S-geranylgeranyl-L-cysteine
Source tissue: pulmonary artery endothelial cell (stably overexpressing isoprenylcysteine carboxyl methyltransferase/GFP cDNA)
Names used: Icmt; isoprenylcysteine carboxyl methyltransferase

Papaharalambus, C.; Sajjad, W.; Syed, A.; Zhang, C.; Bergo, M.O.; Alexander, R.W.; Ahmad, M. Tumor necrosis factor alpha stimulation of Rac1 activity. Role of isoprenylcysteine carboxylmethyltransferase (2005), J. Biol. Chem., 280, 18790-18796.
Organisms: Homo sapiens
Natural substrates and products: the enzyme regulates Rac1 activity by controlling the interaction of Rac1 activity by controlling the interaction of Rac1 with Rho guanine nucleotide dissociation inhibitor, the enzyme regulates membrane accumulation and GTP loading of Rac1
Inhibitors (-): N-acetyl-S-farnesyl-L-cysteine
Source tissue: aorta endothelium; endothelial cell
Names used: Icmt; isoprenylcysteine carboxylmethyltransferase

Anderson, J.L.; Frase, H.; Michaelis, S.; Hrycyna, C.A. Purification, functional reconstitution, and characterization of the Saccharomyces cerevisiae isoprenylcysteine carboxylmethyltransferase Ste14p (2005), J. Biol. Chem., 280, 7336-7345.
Organisms: Saccharomyces cerevisiae
Substrates and products: S-adenosyl-L-methionine + N-acetyl-S-farnesyl-L-cysteine -> S-adenosyl-L-homocysteine + N-acetyl-S-farnesyl-L-cysteine methyl ester; S-adenosyl-L-methionine + N-acetyl-S-geranylgeranyl-L-cysteine methyl ester -> S-adenosyl-L-homocysteine + N-acetyl-S-geranylgeranyl-L-cysteine methyl ester; S-adenosyl-L-methionine + Ras2p -> S-adenosyl-L-homocysteine + ?
Metals and ions: metal ions are required
Inhibitors (-): 2-Carboxy-2'-hydroxy-5'-sulfoformazylbenzene (IC50: 1.1 mM)
IC50: 1.1 mM for 2-Carboxy-2'-hydroxy-5'-sulfoformazylbenzene (IC50: 1.1 mM)
KM: 0.003 mM for N-acetyl-S-farnesyl-L-cysteine; 0.0032 mM for N-acetyl-S-geranylgeranyl-L-cysteine methyl ester
Localisation: membrane
pH optimum: 7.5
Stability: the membrane-associated activity is highly stable even upon repeated freeze-thaw cycles
Names used: isoprenylcysteine carboxylmethyltransferase Ste14p

Kramer, K.; Harrington, E.O.; Lu, Q.; Bellas, R.; Newton, J.; Sheahan, K.L.; Rounds, S. Isoprenylcysteine carboxyl methyltransferase activity modulates endothelial cell apoptosis (2003), Mol. Biol. Cell, 14, 848-857.
Organisms: Bos taurus
Natural substrates and products: overexpression of the enzyme may protect against endothelial cell apoptosis by enhancing, the carboxyl methylation posttranslational modification, activity, and subsequent intracellular signalling pathway of Ras GTPase
Source tissue: endothelial cell
Names used: Icmt; isoprenylcysteine carboxyl methyltransferase

Febo-Ayala, W.; Morera-Felix, S.L.; Hrycyna, C.A.; Thompson, D.H. Functional reconstitution of the integral membrane enzyme, isoprenylcysteine carboxyl methyltransferase, in synthetic bolalipid membrane vesicles (2006), Biochemistry, 45, 14683-14694.
Organisms: Saccharomyces cerevisiae
Substrates and products: S-adenosyl-L-methionine + N-acetyl-S-farnesyl-L-cysteine -> S-adenosyl-L-homocysteine + N-acetyl-S-farnesyl-L-cysteine methyl ester
Localisation: membrane; vesicle (Ste14p activity is lost in vesicles composed of 75-100 mol% C20BAS and 0-100 mol% C32BAS but retained in vesicles with 0-50 mol% C20BAS and 0-100 mol% C32phytBAS)
Temperature range: 10-44 °C (for the Escherichia coli polar lipid (control), Ste14p activity remains essentially constant when the assay temperature is maintained at 10, 16, 32, or 44°C, activity in DMPC is unchanged below (16 °C) and above (32 °C) its phase transition temperature, yielding activity levels that are the same as the Escherichia coli polar lipid values within experimental error, for C20-BAS activity is only 5% of that observed for the Escherichia coli polar lipid above (32 °C) and below (10 °C) the phase transition temperature of C20BAS)
Cloning: His10myc3-tagged Ste14p expressed in Saccharomyces cereVisiae
Purification: by Talon metal affinity chromatography
Names used: isoprenylcysteine carboxyl methyltransferase; Ste14p

Baron, R.A.; Peterson, Y.K.; Otto, J.C.; Rudolph, J.; Casey, P.J. Time-dependent inhibition of isoprenylcysteine carboxyl methyltransferase by indole-based small molecules (2007), Biochemistry, 46, 554-560.
Organisms: Spodoptera frugiperda
Substrates and products: S-adenosyl-L-methionine + farnesylated and Rce1-proteolyzed K-Ras protein -> ?
Inhibitors (-): cysmethynil (time-dependent inhibitor, competitive inhibitor with respect to the isoprenylated cysteine substrate and a noncompetitive inhibitor with respect to S-adenosyl-L-methionine); decrease in the length versus hydrophobicity of the indole nitrogen substituent is accompanied by loss of the time-dependent properties of this indole class of Icmt inhibitors
Ki: 0.0022 mM for cysmethynil (with respect to farnesylated and Rce1-proteolyzed K-Ras protein as substrate); 0.00239 mM for cysmethynil (with respect to S-adenosyl-L-methionine as substrate)
KM: 0.0029 mM for farnesylated and Rce1-proteolyzed K-Ras protein; 0.0071 mM for S-adenosyl-L-methionine
Source tissue: SF-9 cell
Application: medicine (target in anticancer drug design)
Names used: Icmt; isoprenylcysteine carboxyl methyltransferase

Donelson, J.L.; Hodges, H.B.; Macdougall, D.D.; Henriksen, B.S.; Hrycyna, C.A.; Gibbs, R.A. Amide-substituted farnesylcysteine analogs as inhibitors of human isoprenylcysteine carboxyl methyltransferase (2006), Bioorg. Med. Chem. Lett., 16, 4420-4423.
Organisms: Homo sapiens
Inhibitors (-): FC analogs containing larger R-groups inhibit Icmt more effectively than those with smaller R-groups, in particular, an adamantyl analog is the most potent inhibitor. Also compounds containing 3,5-disubstituted phenyl rings, with the exception of a difluoro compound, exhibit inhibitory activity, whereas the corresponding 2,4-disubstituted analogs do not
Application: medicine (generation of Icmt inhibitors based on the structure of the minimal Icmt substrate N-acetyl-S-farnesyl-L-cysteine in hopes of developing potent anticancer agents)
Names used: Icmt; isoprenylcysteine carboxyl methyltransferase

Leow, J.L.; Baron, R.; Casey, P.J.; Go, M.L. Quantitative structure-activity relationship (QSAR) of indoloacetamides as inhibitors of human isoprenylcysteine carboxyl methyltransferase (2007), Bioorg. Med. Chem. Lett., 17, 1025-1032.
Organisms: Homo sapiens
Inhibitors (-): good inhibitory activity is determined largely by the characteristics of the substituent attached to the indole nitrogen, which should be a lipophilic residue with fairly wide dimensions. In contrast, the substituted phenyl ring attached to the indole ring must be of limited dimensions and lipophilicity
Application: analysis (approaches to establish the quantitative structureactivity relationship of indoloacetamides as inhibitors of ICMT)
Names used: Icmt; isoprenylcysteine carboxyl methyltransferase

Anderson, J.L.; Henriksen, B.S.; Gibbs, R.A.; Hrycyna, C.A. The isoprenoid substrate specificity of isoprenylcysteine carboxylmethyltransferase: development of novel inhibitors (2005), J. Biol. Chem., 280, 29454-29461.
Organisms: Homo sapiens, Saccharomyces cerevisiae
Substrates and products: S-adenosyl-L-methionine + N-acetyl-S-(3-(3-methylbut-2-enyl)-7,11-dimethyldodeca-2Z,6E,10-trien-1-yl)-L-cysteine -> S-adenosyl-L-homocysteine + N-acetyl-S-(3-(3-methylbut-2-enyl)-7,11-dimethyldodeca-2Z,6E,10-trien-1-yl)-L-cysteine methyl ester (relatively good substrate for the human Icmt enzyme) [Homo sapiens]; S-adenosyl-L-methionine + N-acetyl-S-farnesyl-L-cysteine -> S-adenosyl-L-homocysteine + N-acetyl-S-farnesyl-L-cysteine methyl ester (isoprenoid moiety as a key substrate recognition element for Icmt) [Homo sapiens, Saccharomyces cerevisiae]
Inhibitors (-): N-Acetyl-S-(3-(3-methylbut-2-enyl)-5-(4-phenyl)phenylpent-2Z-en-1-yl)-L-cysteine (shows a mix of competitive and uncompetitive inhibition) [Homo sapiens, Saccharomyces cerevisiae]; N-acetyl-S-(3-(3-methylbut-2-enyl)-7,11-dimethyldodeca-2Z,6E,10-trien-1-yl)-L-cysteine (competitive inhibitor of overexpressed yeast Icmt) [Saccharomyces cerevisiae]
Ki: 0.0171 mM for N-acetyl-S-(3-(3-methylbut-2-enyl)-7,11-dimethyldodeca-2Z,6E,10-trien-1-yl)-L-cysteine [Saccharomyces cerevisiae]; 0.0354 mM for N-Acetyl-S-(3-(3-methylbut-2-enyl)-5-(4-phenyl)phenylpent-2Z-en-1-yl)-L-cysteine (competitive inhibition) [Saccharomyces cerevisiae]; 0.1193 mM for N-Acetyl-S-(3-(3-methylbut-2-enyl)-5-(4-phenyl)phenylpent-2Z-en-1-yl)-L-cysteine (competitive inhibition) [Homo sapiens]; 0.3772 mM for N-Acetyl-S-(3-(3-methylbut-2-enyl)-5-(4-phenyl)phenylpent-2Z-en-1-yl)-L-cysteine (uncompetitive inhibition) [Homo sapiens]; 0.6144 mM for N-Acetyl-S-(3-(3-methylbut-2-enyl)-5-(4-phenyl)phenylpent-2Z-en-1-yl)-L-cysteine (uncompetitive inhibition) [Saccharomyces cerevisiae]
Localisation: membrane [Homo sapiens, Saccharomyces cerevisiae]
Cloning: His-Ste14p, which encodes Ste14p with a 10 x histidine tag followed by a triply iterated myc epitope repeat at the N terminus under the constitutive control of the phosphoglycerate kinase promoter, overexpressed in Saccharomyces cerevisiae [Saccharomyces cerevisiae]; into the pCHH10m3N vector, overexpressed in Saccharomyces cerevisiae [Homo sapiens]
Application: medicine (inhibition of the enzyme results in Ras mislocalization and loss of cellular transformation ability, making it an attractive and novel anticancer target) [Homo sapiens, Saccharomyces cerevisiae]
Names used: Icmt [Homo sapiens]; isoprenylcysteine carboxylmethyltransferase [Homo sapiens, Saccharomyces cerevisiae]; Ste14p [Saccharomyces cerevisiae]

Winter-Vann, A.M.; Baron, R.A.; Wong, W.; dela Cruz, J.; York, J.D.; Gooden, D.M.; Bergo, M.O.; Young, S.G.; Toone, E.J.; Casey, P.J. A small-molecule inhibitor of isoprenylcysteine carboxyl methyltransferase with antitumor activity in cancer cells (2005), Proc. Natl. Acad. Sci. USA, 102, 4336-4341.
Organisms: Homo sapiens
Substrates and products: S-adenosyl-L-methionine + N-acetyl-S-farnesyl-L-cysteine -> S-adenosyl-L-homocysteine + N-acetyl-S-farnesyl-L-cysteine methyl ester
Inhibitors (-): cysmethynil (most potent time-dependent inhibitor, inhibition of cell growth in an Icmt-dependent fashion)
Source tissue: colonic cancer cell line
Application: medicine (development of Icmt inhibitors as another approach to anticancer drug development)
Names used: Icmt; isoprenylcysteine carboxyl methyltransferase

Cushman, I.; Casey, P.J. Role of isoprenylcysteine carboxylmethyltransferase-catalyzed methylation in Rho function and migration (2009), J. Biol. Chem., 284, 27964-27973.
Organisms: Homo sapiens
Natural substrates and products: inhibition of Icmt significantly decreases the activation of both RhoA and Rac1 involving Rho GDP-dissociation inhibitor, RhoGDI, overview. Icmt inhibition impairs RhoGTPase activation
Substrates and products: S-adenosyl-L-methionine + N-biotinyl-S-farnesyl-L-cysteine -> S-adenosyl-L-homocysteine + N-biotinyl-S-farnesyl-L-cysteine methyl ester
Cofactors: S-adenosyl-L-methionine
Inhibitors (-): 1-octyl-5-(3-methylphenyl)-1H-indole (a cysmethynil analogue); cysmethynil (specific inhibitor, is also able to inhibit Ras-mediated signaling, cell growth, and oncogenesis, and it affects cell adhesion and cell spreading)
Function: metabolism (methylation of the C-terminus by Icmt is the final step in the prenylation pathway. The prenylation pathway consists of three enzymatic steps, the final processed protein is isoprenoid modified and methylated on the C-terminal cysteine. This protein modification pathway plays a significant role in cancer biology because many oncogenic proteins undergo prenylation)
Source tissue: breast cancer cell; MDA-MB-231 cell
Variants: enzyme knockout by siRNA in MDA-MB 231 cells, phenotype, overview
Names used: Icmt; isoprenylcysteine carboxylmethyltransferase

Buchanan, M.S.; Carroll, A.R.; Fechner, G.A.; Boyle, A.; Simpson, M.; Addepalli, R.; Avery, V.M.; Hooper, J.N.; Cheung, T.; Chen, H.; Quinn, R.J. Aplysamine 6, an alkaloidal inhibitor of isoprenylcysteine carboxyl methyltransferase from the sponge Pseudoceratina sp. (2008), J. Nat. Prod., 71, 1066-1067.
Organisms: Pseudoceratina sp., Pseudoceratina sp. 1247
Substrates and products: isoprenylcysteine carboxyl methyltransferase methylates the carboxyl-terminal isoprenylcysteine of CAAX proteins [Pseudoceratina sp., Pseudoceratina sp. 1247]
Inhibitors (-): aplysamine 6 (i.e. (2E)-N-{2-[4-(3-aminopropoxy)-3,5-dibromophenyl]ethyl}-3-(3-bromo-4-methoxyphenyl)acrylamide) [Pseudoceratina sp.]
Names used: Icmt [Pseudoceratina sp.]; isoprenylcysteine carboxyl methyltransferase [Pseudoceratina sp.]

Wright, L.P.; Court, H.; Mor, A.; Ahearn, I.M.; Casey, P.J.; Philips, M.R. Topology of mammalian isoprenylcysteine carboxyl methyltransferase determined in live cells with a fluorescent probe (2009), Mol. Cell. Biol., 29, 1826-1833.
Organisms: Homo sapiens
Substrates and products: S-adenosyl-L-methionine + N-biotinyl-S-farnesyl-L-cysteine peptide -> S-adenosyl-L-homocysteine + biotin S-farnesyl-L-cysteine peptide methyl ester
Cofactors: S-adenosyl-L-methionine
Specific activity: activities of wild-type and mutant enzymes expressed in HEK-293 cells
Localisation: endoplasmic reticulum membrane (integral membrane protein with 6 transmembrane segments, determination and analysis of membrane topology using recombinant Icmt expressed in COS-1 cells, overview)
Variants: D122A (site-directed mutagenesis, the mutant shows decreased activity compared to the wild-type enzyme, comparison of membrane topology); E107A (site-directed mutagenesis, the mutant shows decreased activity compared to the wild-type enzyme, comparison of membrane topology); E142A (site-directed mutagenesis, the mutant shows decreased activity compared to the wild-type enzyme, comparison of membrane topology); E146A (site-directed mutagenesis, the mutant shows decreased activity compared to the wild-type enzyme, comparison of membrane topology); E251A (site-directed mutagenesis, the mutant shows decreased activity compared to the wild-type enzyme, comparison of membrane topology); E252A (site-directed mutagenesis, the mutant shows decreased activity compared to the wild-type enzyme, comparison of membrane topology); F124A (site-directed mutagenesis, the mutant shows decreased activity compared to the wild-type enzyme, comparison of membrane topology); F124R (site-directed mutagenesis, the mutant shows decreased activity compared to the wild-type enzyme, comparison of membrane topology); F258A (site-directed mutagenesis, the mutant shows decreased activity compared to the wild-type enzyme, comparison of membrane topology); F72A (site-directed mutagenesis, the mutant shows decreased activity compared to the wild-type enzyme, comparison of membrane topology); construction of various CFP-Icmt C-terminal truncation mutants, overview, comparison of membrane topology; P275A (site-directed mutagenesis, the mutant shows decreased activity compared to the wild-type enzyme, comparison of membrane topology); R209A (site-directed mutagenesis, the mutant shows activity similar to the wild-type enzyme, comparison of membrane topology); R63A (site-directed mutagenesis, the mutant shows decreased activity compared to the wild-type enzyme, comparison of membrane topology); RH209/210A (site-directed mutagenesis, the mutant shows decreased activity compared to the wild-type enzyme, comparison of membrane topology); S123A (site-directed mutagenesis, the mutant shows decreased activity compared to the wild-type enzyme, comparison of membrane topology); W241A (site-directed mutagenesis, the mutant shows decreased activity compared to the wild-type enzyme, comparison of membrane topology); Y266A (site-directed mutagenesis, the mutant shows increased activity comapred to the wild-type enzyme, comparison of membrane topology)
pH optimum: 7.4 (assay at)
Temperature optimum: 22 °C (assay at room temperature)
Cloning: Icmt, expression in HEK-293 cells and Cos-1 cells
Names used: Icmt; isoprenylcysteine carboxyl methyltransferase

Buchanan, M.S.; Carroll, A.R.; Fechner, G.A.; Boyle, A.; Simpson, M.; Addepalli, R.; Avery, V.M.; Forster, P.I.; Guymer, G.P.; Cheung, T.; Chen, H.; Quinn, R.J. Small-molecule inhibitors of the cancer target, isoprenylcysteine carboxyl methyltransferase, from Hovea parvicalyx (2008), Phytochemistry, 69, 1886-1889.
Organisms: Homo sapiens
Inhibitors (-): (S)-glabrol (structure determination, overview); 2'-methoxy-3',3''-diprenyl-licodione (isolated from Hovea parvicalyx, collected in Australia, structure determination, overview); 2'-methoxy-3'-prenyllicodione (isolated from Hovea parvicalyx, collected in Australia, structure determination, overview); aplysamine 6; spermatinamine
IC50: 0.017 mM for 2'-methoxy-3',3''-diprenyl-licodione; 0.025 mM for (S)-glabrol; 0.03 mM for 2'-methoxy-3'-prenyllicodione
Application: drug development (the enzyme is a target for anticancer drug design); pharmacology (the enzyme is a target in anticancer therapy)
Names used: Icmt; isoprenylcysteine carboxyl methyltransferase

Huizinga, D.H.; Omosegbon, O.; Omery, B.; Crowell, D.N. Isoprenylcysteine methylation and demethylation regulate abscisic acid signaling in Arabidopsis (2008), Plant Cell, 20, 2714-2728.
Organisms: Arabidopsis thaliana
Protein: ICMTB (Q93W54) (the ICMT isozyme is encoded by the STE14A ICMT gene; ICMTB (Q93W54): ICMT isozymes is encoded by the STE14B ICMT gene)
Natural substrates and products: the ICMT isozyme catalyzes the methylation of C-terminal isoprenylcysteines
Substrates and products: isozyme substrate specificity, no activity with N-acetyl-S-trans-geranyl-L-cysteine, overview; S-adenosyl-L-methionine + N-acetyl-S-all trans-geranylgeranyl-L-cysteine -> S-adenosyl-L-homocysteine + N-acetyl-S-all trans-geranylgeranyl-L-cysteine methyl ester; S-adenosyl-L-methionine + N-acetyl-S-trans,trans-farnesyl-L-cysteine -> S-adenosyl-L-homocysteine + N-acetyl-S-trans,trans-farnesyl-L-cysteine methyl ester
Cofactors: S-adenosyl-L-methionine
Function: metabolism (the enzyme is involved in the farnesyl metabolism, overview); physiological function (isoprenylcysteine methylation and demethylation positively regulate abscisic acid signaling in Arabidopsis thaliana via feedback mechanism involving demethylation and inactivation of isoprenylated negative regulators of abscisic acid signaling)
Expression: up-regulated (abscisic acid promotes abscisic acid responsiveness of plant cells via induction of ICME expression)
Variants: transgenic plants overproducing ICME exhibit abscisic acid hypersensitivity in stomatal closure and seed germination assays. Induction leads to demethylation and inactivation of isoprenylated negative regulators of abscisic acid signaling
Cloning: the ICMT isozyme is encoded by the STE14A ICMT gene; the ICMT isozyme is encoded by the STE14B ICMT gene
Application: biotechnology (the enzyme is a target for metabolic engineering of crop species for drought tolerance by targeted alterations in isoprenylcysteine methylation)
Names used: Icmt; isoprenylcysteine methylesterase; STE14A; STE14B

Bergman, J.A.; Hahne, K.; Song, J.; Hrycyna, C.A.; Gibbs, R.A. S-farnesyl-thiopropionic acid (FTPA) triazoles as potent inhibitors of isoprenylcysteine carboxyl methyltransferase (2012), ACS Med. Chem. Lett., 3, 15-19.
Organisms: Homo sapiens
Substrates and products: S-adenosyl-L-methionine + S-[(2E,6E)-farnesyl]-3-sulfanylpropanoic acid -> S-adenosyl-L-homocysteine + methyl S-[(2E,6E)-farnesyl]-3-sulfanylpropanoate
Inhibitors (-): 3-([(2E)-3-methyl-5-[4-(2-phenylethyl)-1H-1,2,3-triazol-1-yl]pent-2-en-1-yl]sulfanyl)propanoic acid (75% residual activity at 0.01 mM); 3-([(2E)-3-methyl-5-[4-(3-methylbutyl)-1H-1,2,3-triazol-1-yl]pent-2-en-1-yl]sulfanyl)propanoic acid (modest inhibitor, 72% residual activity at 0.01 mM); 3-([(2E)-3-methyl-5-[4-(naphthalen-1-yl)-1H-1,2,3-triazol-1-yl]pent-2-en-1-yl]sulfanyl)propanoic acid (poor inhibitor, 77% residual activity at 0.01 mM); 3-([(2E)-3-methyl-5-[4-(phenoxymethyl)-1H-1,2,3-triazol-1-yl]pent-2-en-1-yl]sulfanyl)propanoic acid (89% residual activity at 0.01 mM); 3-([(2E)-3-methyl-5-[4-(thiophen-3-yl)-1H-1,2,3-triazol-1-yl]pent-2-en-1-yl]sulfanyl)propanoic acid (poor inhibitor, 80% residual activity at 0.01 mM); 3-([(2E)-5-[4-(4-methoxyphenyl)-1H-1,2,3-triazol-1-yl]-3-methylpent-2-en-1-yl]sulfanyl)propanoic acid (poor inhibitor, 87% residual activity at 0.01 mM); 3-([(2E)-5-[4-(4-tert-butylphenyl)-1H-1,2,3-triazol-1-yl]-3-methylpent-2-en-1-yl]sulfanyl)propanoic acid (poor inhibitor, 88% residual activity at 0.01 mM); 3-[4-[(2E,6E)-3,7,11-trimethyldodeca-2,6,10-trien-1-yl]-1H-1,2,3-triazol-1-yl]propanoic acid (modest inhibitor, 53% residual activity at 0.01 mM); 3-[4-[(3E)-4,8-dimethylnona-3,7-dien-1-yl]-1H-1,2,3-triazol-1-yl]propanoic acid (modest inhibitor, 75% residual activity at 0.01 mM); 3-[4-[(3E,7E)-4,8,12-trimethyltrideca-3,7,11-trien-1-yl]-1H-1,2,3-triazol-1-yl]propanoic acid (modest inhibitor, 69% residual activity at 0.01 mM); 3-[[(2E)-3-methyl-5-(4-pentyl-1H-1,2,3-triazol-1-yl)pent-2-en-1-yl]sulfanyl]propanoic acid (modest inhibitor, 77% residual activity at 0.01 mM); 3-[[(2E)-3-methyl-5-(4-phenyl-1H-1,2,3-triazol-1-yl)pent-2-en-1-yl]sulfanyl]propanoic acid (poor inhibitor, 88% residual activity at 0.01 mM); 3-[[(2E)-3-methyl-5-(4-[2-[4-(thiophen-2-yl)phenyl]ethyl]-1H-1,2,3-triazol-1-yl)pent-2-en-1-yl]sulfanyl]propanoic acid (63% residual activity at 0.01 mM); 3-[[(2E)-3-methyl-5-[4-[2-(tetrahydro-2H-pyran-2-yloxy)ethyl]-1H-1,2,3-triazol-1-yl]pent-2-en-1-yl]sulfanyl]propanoic acid (90% residual activity at 0.01 mM); 3-[[(2E)-5-(4-benzyl-1H-1,2,3-triazol-1-yl)-3-methylpent-2-en-1-yl]sulfanyl]propanoic acid (82% residual activity at 0.01 mM); 3-[[(2E)-5-[4-[(biphenyl-4-yloxy)methyl]-1H-1,2,3-triazol-1-yl]-3-methylpent-2-en-1-yl]sulfanyl]propanoic acid (75% residual activity at 0.01 mM); 3-[[(2E)-5-[4-[2-(3'-cyanobiphenyl-4-yl)ethyl]-1H-1,2,3-triazol-1-yl]-3-methylpent-2-en-1-yl]sulfanyl]propanoic acid (74% residual activity at 0.01 mM); 3-[[(2E)-5-[4-[2-(4'-fluorobiphenyl-4-yl)ethyl]-1H-1,2,3-triazol-1-yl]-3-methylpent-2-en-1-yl]sulfanyl]propanoic acid (42% residual activity at 0.01 mM); 3-[[(2E)-5-[4-[2-(biphenyl-3-yl)ethyl]-1H-1,2,3-triazol-1-yl]-3-methylpent-2-en-1-yl]sulfanyl]propanoic acid (74% residual activity at 0.01 mM); 3-[[(2E)-5-[4-[2-(biphenyl-4-yl)ethyl]-1H-1,2,3-triazol-1-yl]-3-methylpent-2-en-1-yl]sulfanyl]propanoic acid (43% residual activity at 0.01 mM); 4-[4-[(2E,6E)-3,7,11-trimethyldodeca-2,6,10-trien-1-yl]-1H-1,2,3-triazol-1-yl]butanoic acid (modest inhibitor, 83% residual activity at 0.01 mM); 4-[4-[(3E)-4,8-dimethylnona-3,7-dien-1-yl]-1H-1,2,3-triazol-1-yl]butanoic acid (modest inhibitor, 90% residual activity at 0.01 mM); 5-[4-[(2E,6E)-3,7,11-trimethyldodeca-2,6,10-trien-1-yl]-1H-1,2,3-triazol-1-yl]pentanoic acid (modest inhibitor, 73% residual activity at 0.01 mM); methyl 3-([(2E)-3-methyl-5-[4-(2-phenylethyl)-1H-1,2,3-triazol-1-yl]pent-2-en-1-yl]sulfanyl)propanoate (69% residual activity at 0.01 mM); methyl 3-([(2E)-3-methyl-5-[4-(3-methylbutyl)-1H-1,2,3-triazol-1-yl]pent-2-en-1-yl]sulfanyl)propanoate (modest inhibitor, 77% residual activity at 0.01 mM); methyl 3-([(2E)-3-methyl-5-[4-(naphthalen-1-yl)-1H-1,2,3-triazol-1-yl]pent-2-en-1-yl]sulfanyl)propanoate (poor inhibitor, 82% residual activity at 0.01 mM); methyl 3-([(2E)-3-methyl-5-[4-(phenoxymethyl)-1H-1,2,3-triazol-1-yl]pent-2-en-1-yl]sulfanyl)propanoate (89% residual activity at 0.01 mM); methyl 3-([(2E)-3-methyl-5-[4-(thiophen-3-yl)-1H-1,2,3-triazol-1-yl]pent-2-en-1-yl]sulfanyl)propanoate (poor inhibitor, 82% residual activity at 0.01 mM)
Inhibitors (-): methyl 3-([(2E)-5-[4-(4-methoxyphenyl)-1H-1,2,3-triazol-1-yl]-3-methylpent-2-en-1-yl]sulfanyl)propanoate (poor inhibitor, 91% residual activity at 0.01 mM); methyl 3-([(2E)-5-[4-(4-tert-butylphenyl)-1H-1,2,3-triazol-1-yl]-3-methylpent-2-en-1-yl]sulfanyl)propanoate (poor inhibitor, 84% residual activity at 0.01 mM); methyl 3-[[(2E)-3-methyl-5-(4-nonyl-1H-1,2,3-triazol-1-yl)pent-2-en-1-yl]sulfanyl]propanoate (modest inhibitor, 67% residual activity at 0.01 mM); methyl 3-[[(2E)-3-methyl-5-(4-pentyl-1H-1,2,3-triazol-1-yl)pent-2-en-1-yl]sulfanyl]propanoate (modest inhibitor, 76% residual activity at 0.01 mM); methyl 3-[[(2E)-3-methyl-5-(4-phenyl-1H-1,2,3-triazol-1-yl)pent-2-en-1-yl]sulfanyl]propanoate (poor inhibitor, 89% residual activity at 0.01 mM); methyl 3-[[(2E)-3-methyl-5-(4-[2-[4-(thiophen-2-yl)phenyl]ethyl]-1H-1,2,3-triazol-1-yl)pent-2-en-1-yl]sulfanyl]propanoate (57% residual activity at 0.01 mM); methyl 3-[[(2E)-3-methyl-5-[4-[2-(1,1':4',1''-terphenyl-4-yl)ethyl]-1H-1,2,3-triazol-1-yl]pent-2-en-1-yl]sulfanyl]propanoate (79% residual activity at 0.01 mM); methyl 3-[[(2E)-3-methyl-5-[4-[2-(tetrahydro-2H-pyran-2-yloxy)ethyl]-1H-1,2,3-triazol-1-yl]pent-2-en-1-yl]sulfanyl]propanoate (80% residual activity at 0.01 mM); methyl 3-[[(2E)-5-(4-benzyl-1H-1,2,3-triazol-1-yl)-3-methylpent-2-en-1-yl]sulfanyl]propanoate (80% residual activity at 0.01 mM); methyl 3-[[(2E)-5-[4-[(3E)-4,8-dimethylnona-3,7-dien-1-yl]-1H-1,2,3-triazol-1-yl]-3-methylpent-2-en-1-yl]sulfanyl]propanoate (modest inhibitor, 59% residual activity at 0.01 mM); methyl 3-[[(2E)-5-[4-[(biphenyl-4-yloxy)methyl]-1H-1,2,3-triazol-1-yl]-3-methylpent-2-en-1-yl]sulfanyl]propanoate (67% residual activity at 0.01 mM); methyl 3-[[(2E)-5-[4-[2-(3'-cyanobiphenyl-4-yl)ethyl]-1H-1,2,3-triazol-1-yl]-3-methylpent-2-en-1-yl]sulfanyl]propanoate (30% residual activity at 0.01 mM); methyl 3-[[(2E)-5-[4-[2-(4'-fluorobiphenyl-4-yl)ethyl]-1H-1,2,3-triazol-1-yl]-3-methylpent-2-en-1-yl]sulfanyl]propanoate (28% residual activity at 0.01 mM); methyl 3-[[(2E)-5-[4-[2-(biphenyl-2-yl)ethyl]-1H-1,2,3-triazol-1-yl]-3-methylpent-2-en-1-yl]sulfanyl]propanoate (74% residual activity at 0.01 mM); methyl 3-[[(2E)-5-[4-[2-(biphenyl-3-yl)ethyl]-1H-1,2,3-triazol-1-yl]-3-methylpent-2-en-1-yl]sulfanyl]propanoate (65% residual activity at 0.01 mM); methyl 3-[[(2E)-5-[4-[2-(biphenyl-4-yl)ethyl]-1H-1,2,3-triazol-1-yl]-3-methylpent-2-en-1-yl]sulfanyl]propanoate (potent competitive inhibitor, 14% residual activity at 0.01 mM); [4-[(2E,6E)-3,7,11-trimethyldodeca-2,6,10-trien-1-yl]-1H-1,2,3-triazol-1-yl]acetic acid (modest inhibitor, 65% residual activity at 0.01 mM)
Ki: 0.0004 mM for methyl 3-[[(2E)-5-[4-[2-(biphenyl-4-yl)ethyl]-1H-1,2,3-triazol-1-yl]-3-methylpent-2-en-1-yl]sulfanyl]propanoate (pH and temperature not specified in the publication)
Names used: Icmt; isoprenylcysteine carboxyl methyltransferase

Bergman, J.A.; Hahne, K.; Hrycyna, C.A.; Gibbs, R.A. Lipid and sulfur substituted prenylcysteine analogs as human Icmt inhibitors (2011), Bioorg. Med. Chem. Lett., 21, 5616-5619.
Organisms: Homo sapiens
Substrates and products: S-adenosyl-L-methionine + N-acetyl-S-[(2E,6E)-farnesyl]-L-cysteine => S-adenosyl-L-homocysteine + N-acetyl-S-[(2E,6E)-farnesyl]-L-cysteine methyl ester
Inhibitors (-): (2R)-2-(acetylamino)-3-[[(2Z)-3,4-diphenylbut-2-en-1-yl]sulfanyl]propanoic acid (15.7% inhibition at 0.01 mM); (2R)-2-(acetylamino)-3-[[(2Z)-4-(2-fluorophenyl)-3-phenylbut-2-en-1-yl]sulfanyl]propanoic acid (25.3% inhibition at 0.01 mM); N-(2-phenoxybenzoyl)-3-[4-[(2E,6E)-3,7,11-trimethyldodeca-2,6,10-trien-1-yl]-1H-1,2,3-triazol-1-yl]-L-alanine (35.9% inhibition at 0.01 mM); N-(5-methoxy-2-nitrobenzoyl)-3-[4-[(2E,6E)-3,7,11-trimethyldodeca-2,6,10-trien-1-yl]-1H-1,2,3-triazol-1-yl]-L-alanine (10.1% inhibition at 0.01 mM); N-(biphenyl-2-ylcarbonyl)-3-[4-[(2E,6E)-3,7,11-trimethyldodeca-2,6,10-trien-1-yl]-1H-1,2,3-triazol-1-yl]-L-alanine (17% inhibition at 0.01 mM); N-acetyl-3-[4-[(2E,6E)-3,7,11-trimethyldodeca-2,6,10-trien-1-yl]-1H-1,2,3-triazol-1-yl]-L-alanine (19.5% inhibition at 0.01 mM); N-acetyl-S-farnesyl-L-cysteine (complete inhibition at 0.025 mM); N-acetyl-S-[(2E)-3-methyl-4-(4-phenoxyphenoxy)but-2-en-1-yl]-L-cysteine (15.5% inhibition at 0.01 mM); N-acetyl-S-[(2E)-3-methyl-4-[(naphthalen-2-ylamino)oxy]but-2-en-1-yl]-L-cysteine (14.5% inhibition at 0.01 mM); N-acetyl-S-[(2E)-3-methyl-5-(4-octylphenyl)pent-2-en-1-yl]-L-cysteine (31.1% inhibition at 0.01 mM); N-acetyl-S-[(2E)-3-methyl-5-(4-pentylphenyl)pent-2-en-1-yl]-L-cysteine (23.1% inhibition at 0.01 mM); N-acetyl-S-[(2E)-3-methyl-5-(4-propylphenyl)pent-2-en-1-yl]-L-cysteine (20.7% inhibition at 0.01 mM); N-acetyl-S-[(2E)-3-methyl-7-(4-phenoxyphenoxy)hept-2-en-1-yl]-L-cysteine (19.4% inhibition at 0.01 mM); N-acetyl-S-[(2E)-3-methyl-7-[(naphthalen-2-ylamino)oxy]hept-2-en-1-yl]-L-cysteine (22.4% inhibition at 0.01 mM); N-acetyl-S-[(2E)-4-(4-benzylphenoxy)-3-methylbut-2-en-1-yl]-L-cysteine (9.8% inhibition at 0.01 mM); N-acetyl-S-[(2E)-5-(4-hexylphenyl)-3-methylpent-2-en-1-yl]-L-cysteine (18.8% inhibition at 0.01 mM); N-acetyl-S-[(2Z)-4-(biphenyl-4-yl)-3-phenylbut-2-en-1-yl]-L-cysteine (26.6% inhibition at 0.01 mM); N-[3-(phenylsulfonyl)propanoyl]-3-[4-[(2E,6E)-3,7,11-trimethyldodeca-2,6,10-trien-1-yl]-1H-1,2,3-triazol-1-yl]-L-alanine (22.7% inhibition at 0.01 mM)
IC50: 0.0194 mM for N-(2-phenoxybenzoyl)-3-[4-[(2E,6E)-3,7,11-trimethyldodeca-2,6,10-trien-1-yl]-1H-1,2,3-triazol-1-yl]-L-alanine (pH and temperature not specified in the publication); 0.0346 mM for N-acetyl-S-[(2E)-3-methyl-5-(4-octylphenyl)pent-2-en-1-yl]-L-cysteine (pH and temperature not specified in the publication)
Function: physiological function (methylation of Ras by the enzyme is required for proper localization to the plasma membrane and downstream signaling)
Localisation: endoplasmic reticulum; membrane
Names used: Icmt; isoprenylcysteine carboxyl methyltransferase

Majmudar, J.D.; Hodges-Loaiza, H.B.; Hahne, K.; Donelson, J.L.; Song, J.; Shrestha, L.; Harrison, M.L.; Hrycyna, C.A.; Gibbs, R.A. Amide-modified prenylcysteine based Icmt inhibitors: Structure-activity relationships, kinetic analysis and cellular characterization (2012), Bioorg. Med. Chem., 20, 283-295.
Organisms: Homo sapiens
Inhibitors (-): (R)-2-(2-((benzyloxy)methyl)benzamido)-3-(((2E,6E)-3,7,11-trimethyldodeca-2,6,10-trien-1-yl)-thio)propanoic acid; (R)-2-(2-(phenoxymethyl)benzamido)-3-(((2E,6E)-3,7,11-trimethyldodeca-2,6,10-trien-1-yl)thio)propanoic acid; (R)-2-(2-(phenylthio)benzamido)-3-(((2E,6E)-3,7,11-trimethyldodeca-2,6,10-trien-1-yl)thio)propanoic acid; (R)-2-(2-benzylbenzamido)-3-(((2E,6E)-3,7,11-trimethyldodeca-2,6,10-trien-1-yl)thio)propanoic acid; (R)-2-(2-phenoxybenzamido)-3-(((2E,6E,10E)-3,7,11,15-tetramethylhexadeca-2,6,10,14-tetraen-1-yl)thio)propanoic acid; (R)-2-(2-phenoxybenzamido)-3-(undecylthio)propanoic acid; (R)-2-(3-phenoxybenzamido)-3-(((2E,6E)-3,7,11-trimethyldodeca-2,6,10-trien-1-yl)thio)propanoic acid; (R)-2-(4-phenoxybenzamido)-3-(((2E,6E)-3,7,11-trimethyldodeca-2,6,10-trien-1-yl)thio)propanoic acid; (R)-2-(dibenzo[b,d]furan-4-carboxamido)-3-(((2E,6E)-3,7,11-trimethyldodeca-2,6,10-trien-1-yl)thio)-propanoic acid; (R)-2-(N-methyl-2-phenoxybenzamido)-3-(((2E,6E)-3,7,11-trimethyldodeca-2,6,10-trien-1-yl)thio)propanoic acid; (R,E)-3-((3,7-dimethylocta-2,6-dien-1-yl)thio)-2-(2-phenoxybenzamido)propanoic acid; (S)-2-(2-phenoxybenzamido)-3-(((2E,6E)-3,7,11-trimethyldodeca-2,6,10-trien-1-yl)thio)propanoic acid; 2-phenoxy-phenylfarnesylcysteine (low micromolar inhibitor); N-[2-(benzyloxy)benzoyl]-S-[(2E,6E)-3,7,11-trimethyldodeca-2,6,10-trien-1-yl]-L-cysteine; S-{(2E)-3-[2-(biphenyl-4-yl)ethyl]-6-methylhepta-2,5-dien-1-yl}-N-(2-phenoxybenzoyl)-L-homocysteine (low micromolar inhibitor)
IC50: 0.0025 mM for S-{(2E)-3-[2-(biphenyl-4-yl)ethyl]-6-methylhepta-2,5-dien-1-yl}-N-(2-phenoxybenzoyl)-L-homocysteine (in 100 mM Tris-HCl, pH 7.5, at 30°C); 0.0062 mM for 2-phenoxy-phenylfarnesylcysteine (in 100 mM Tris-HCl, pH 7.5, at 30°C); 0.0067 mM for (R)-2-(N-methyl-2-phenoxybenzamido)-3-(((2E,6E)-3,7,11-trimethyldodeca-2,6,10-trien-1-yl)thio)propanoic acid (in 100 mM Tris-HCl, pH 7.5, at 30°C); 0.0078 mM for (S)-2-(2-phenoxybenzamido)-3-(((2E,6E)-3,7,11-trimethyldodeca-2,6,10-trien-1-yl)thio)propanoic acid (in 100 mM Tris-HCl, pH 7.5, at 30°C); 0.0134 mM for N-[2-(benzyloxy)benzoyl]-S-[(2E,6E)-3,7,11-trimethyldodeca-2,6,10-trien-1-yl]-L-cysteine (in 100 mM Tris-HCl, pH 7.5, at 30°C); 0.0147 mM for (R)-2-(2-(phenylthio)benzamido)-3-(((2E,6E)-3,7,11-trimethyldodeca-2,6,10-trien-1-yl)thio)propanoic acid (in 100 mM Tris-HCl, pH 7.5, at 30°C); 0.0226 mM for (R)-2-(3-phenoxybenzamido)-3-(((2E,6E)-3,7,11-trimethyldodeca-2,6,10-trien-1-yl)thio)propanoic acid (in 100 mM Tris-HCl, pH 7.5, at 30°C); 0.038 mM for (R)-2-(2-benzylbenzamido)-3-(((2E,6E)-3,7,11-trimethyldodeca-2,6,10-trien-1-yl)thio)propanoic acid (in 100 mM Tris-HCl, pH 7.5, at 30°C); 0.038 mM for (R)-2-(2-phenoxybenzamido)-3-(((2E,6E,10E)-3,7,11,15-tetramethylhexadeca-2,6,10,14-tetraen-1-yl)thio)propanoic acid (in 100 mM Tris-HCl, pH 7.5, at 30°C); 0.049 mM for (R)-2-(2-((benzyloxy)methyl)benzamido)-3-(((2E,6E)-3,7,11-trimethyldodeca-2,6,10-trien-1-yl)-thio)propanoic acid (in 100 mM Tris-HCl, pH 7.5, at 30°C); 0.058 mM for (R)-2-(dibenzo[b,d]furan-4-carboxamido)-3-(((2E,6E)-3,7,11-trimethyldodeca-2,6,10-trien-1-yl)thio)-propanoic acid (in 100 mM Tris-HCl, pH 7.5, at 30°C); 0.063 mM for (R)-2-(4-phenoxybenzamido)-3-(((2E,6E)-3,7,11-trimethyldodeca-2,6,10-trien-1-yl)thio)propanoic acid (in 100 mM Tris-HCl, pH 7.5, at 30°C); 0.075 mM for (R)-2-(2-(phenoxymethyl)benzamido)-3-(((2E,6E)-3,7,11-trimethyldodeca-2,6,10-trien-1-yl)thio)propanoic acid (in 100 mM Tris-HCl, pH 7.5, at 30°C); 0.149 mM for (R,E)-3-((3,7-dimethylocta-2,6-dien-1-yl)thio)-2-(2-phenoxybenzamido)propanoic acid (in 100 mM Tris-HCl, pH 7.5, at 30°C); 0.21 mM for (R)-2-(2-phenoxybenzamido)-3-(undecylthio)propanoic acid (in 100 mM Tris-HCl, pH 7.5, at 30°C)
Function: metabolism (the enzyme is responsible for the last common step of the posttranslational processing pathway of CaaX proteins)
Source tissue: JURKAT cell
Names used: Icmt; isoprenylcysteine carboxyl methyltransferase